Relations of Homo sapiens MIR95 in Comparative Toxicogenomics Database, through Pathway Commons

MIR95 is affected by 17beta-estradiol [PMID 22950660]; cyclosporin A [PMID 27989131]; manganese(II) chloride [PMID 28986288]; progesterone [PMID 22950660]; rifampicin [PMID 24552687].